Reaction: IDH1 + 2-(N-[2-(Benzimidazol-1-yl)acetyl]-3-fluoroanilino)-N-cyclohexyl-2-(2-methylphenyl)acetamide <-> Enzyme-inhibitor complex (SABIO-RK)